Organism: Bos taurus
Type: enzyme
EC: 3.4.24.-
General function: Involved in calcium ion binding
Specific function: Plays a role in the degradation of extracellular matrix proteins including fibrillar collagen, fibronectin, TNC and ACAN. Cleaves triple helical collagens, including type I, type II and type III collagen, but has the highest activity with soluble type II collagen. Can also degrade collagen type IV, type XIV and type X. May also function by activating or degrading key regulatory proteins, such as TGFB1 and CTGF. Plays a role in wound healing, tissue remodeling, cartilage degradation, bone development, bone mineralization and ossification. Required for normal embryonic bone development and ossification. Plays a role in the healing of bone fractures via endochondral ossification. Plays a role in wound healing, probably by a mechanism that involves proteolytic activation of TGFB1 and degradation of CTGF. Plays a role in keratinocyte migration during wound healing. May play a role in cell migration and in tumor cell invasion (By similarity).

## Associated metabolites
L-Cysteine

Protein: Collagenase 3 (gene MMP13, UniProt O77656, BMDBP00815)